Reaction: NADH (MNXM10) + CO2 (MNXM13) + 4-methyl-2-oxopentanoate (MNXM404) = (2R,3S)-3-isopropylmalate (MNXM741109) + NAD(+) (MNXM8)
Mass and charge balanced.
Compounds:
- NADH (MNXM10; chebi:57945), C21H27N7O14P2, charge -2, SMILES NC(=O)C1=CN([C@@H]2O[C@H](COP(=O)([O-])OP(=O)([O-])OC[C@H]3O[C@@H](N4C=NC5=C4N=CN=C5N)[C@H](O)[C@@H]3O)[C@@H](O)[C@H]2O)C=CC1
- CO2 (MNXM13; chebi:16526), CO2, charge 0, SMILES O=C=O
- 4-methyl-2-oxopentanoate (MNXM404; chebi:17865), C6H9O3, charge -1, SMILES CC(C)CC(=O)C(=O)[O-]
- (2R,3S)-3-isopropylmalate (MNXM741109; chebi:35121), C7H10O5, charge -2, SMILES CC(C)[C@H](C(=O)[O-])[C@@H](O)C(=O)[O-]
- NAD(+) (MNXM8; chebi:57540), C21H26N7O14P2, charge -1, SMILES NC(=O)C1=CC=C[N+]([C@@H]2O[C@H](COP(=O)([O-])OP(=O)([O-])OC[C@H]3O[C@@H](N4C=NC5=C4N=CN=C5N)[C@H](O)[C@@H]3O)[C@@H](O)[C@H]2O)=C1

The same reaction in each source database:
- KEGG: (2R,3S)-3-Isopropylmalate + NAD+ <=> 4-Methyl-2-oxopentanoate + CO2 + NADH + H+
- MetaCyc: (2R,3S)-3-isopropylmalate + NAD+ => 4-methyl-2-oxopentanoate + CO2 + NADH
- Rhea: (2R,3S)-3-isopropylmalate + NAD(+) = 4-methyl-2-oxopentanoate + CO2 + NADH
- SABIO-RK: NAD+ + 3-Isopropylmalate = NADH + H+ + CO2 + 4-Methyl-2-oxopentanoate
- ModelSEED: NAD + 3-Isopropylmalate = NADH + CO2 + 4MOP

Names: (2R,3S)-3-isopropylmalate:NAD+ oxidoreductase; RXN-13158.c; 3-isopropylmalate dehydrogenase
EC numbers: 1.1.1.85 (3-isopropylmalate dehydrogenase)
Source identifiers: KEGG R10052, MetaCyc RXN-13158, Rhea 32271, SABIO-RK 12393, ModelSEED rxn11245
MetaNetX MNXR113436
